Relations of Homo sapiens DIO3 in Comparative Toxicogenomics Database, through Pathway Commons
Pathway Commons computed the links between genes from records about chemicals. Many just mean that two genes share a chemical or a treatment in the cited papers.

DIO3 catalyses a step that follows the step catalysed by DIO1 [PMID 7593630, 12586771, 12746313, 16131326, 16935842, 17105838 and 3 more]; DIO2 [PMID 7593630, 10403186, 11108274, 12586771, 12746313, 18339710 and 3 more]; GH1 [PMID 17311540, 17324600, 23397585].
DIO3 catalyses a step that precedes the step catalysed by SLC16A2 [PMID 23397585, 28119167]; SULT1A1 [PMID 1400883, 7593630, 8126143, 9463486, 10199779, 10512730 and 5 more]; SULT4A1 [PMID 1400883, 7593630, 8126143, 9463486, 10199779, 10512730 and 5 more]; TSHB [PMID 11288978, 23397585].
DIO3 changes the state of ALB [PMID 20039755, 21517007, 23397585]; ANGPTL8 [PMID 23397585, 24262987]; APP [PMID 23397585]; AR [PMID 23397585, 33049310]; CASP3 [PMID 23397585, 32223187]; CDKN1A [PMID 22383522, 23397585]; ESR1 [PMID 23397585, 33049310]; ESR2 [PMID 23397585, 33049310]; IL1B [PMID 23397585, 32223187]; IL6 [PMID 23397585, 32223187]; NCOA2 [PMID 11007966, 23397585, 29146198, 31566444]; NCOR1 [PMID 22227104, 23397585]; NCOR2 [PMID 22227104, 23397585]; NR1I2 [PMID 23397585, 33049310]; PCNA [PMID 22383522, 23397585]; PLIN3 [PMID 23397585, 24262987]; POLD3 [PMID 22383522, 23397585]; PPARG [PMID 23397585, 33049310]; SERPINA7 [PMID 20804816, 21517007, 23397585]; THRA [PMID 7589780, 11806713, 17532181, 22086976, 23397585, 23402801 and 7 more]; THRB [PMID 8137729, 11007966, 11806713, 13129501, 15598685, 16627555 and 13 more]; TNF [PMID 23397585, 32223187]; TTR [PMID 12649043, 13129501, 16627555, 17553549, 19033396, 20039755 and 3 more].
DIO3 controls consumption of 3,3',5-triiodo-L-thyronine; Thyroxine [PMID 23397585].
DIO3 controls production of 3,3',5-triiodo-L-thyronine [PMID 23397585].
DIO3 has its expression controlled by MIR24-1 [PMID 37116683]; MIR409 [PMID 34166751]; MIR668 [PMID 34166751]; NOG [PMID 27188386].
DIO3 is affected by (+)-catechin [PMID 24763279]; 17beta-estradiol [PMID 14699072, 16935842]; 2,2',4,4'-Tetrabromodiphenyl ether [PMID 31272017, 37116683]; 2-Ethylhexyl acrylate [PMID 30561685]; 2-palmitoylglycerol [PMID 37199045]; 3,3',5,5'-tetrabromobisphenol A [PMID 31326446]; 3,3',5-triiodo-L-thyronine [PMID 23397585, 29146198, 33681995, 34571837, 36768911]; 4,5-dichloro-2-n-octyl-3(2H)-isothiazolone [PMID 30561685]; 5-aza-2'-deoxycytidine [PMID 34166751]; 9-cis-retinoic acid [PMID 16935842]; Aurothioglucose; Bisphenol A diglycidyl ether [PMID 30561685]; Cyclopamine [PMID 26825960]; DDE [PMID 31272017]; Didecyldimethylammonium [PMID 30561685]; Licochalcone B [PMID 33647349]; Resveratrol [PMID 23557933]; SB 203580 [PMID 26825960]; Tetrachlorobisphenol A [PMID 31326446]; U0126 [PMID 26825960]; all-trans-retinoic acid [PMID 16935842]; alpha-hexylcinnamaldehyde [PMID 30561685]; alpha-linolenic acid [PMID 30561685]; benzo[a]pyrene [PMID 22316170, 27901495]; bicalutamide [PMID 15638997].
DIO3 is affected by bis(2-ethylhexyl) phthalate [PMID 31163220, 32201330, 35354077]; bisphenol A [PMID 28505145, 31601247]; captafol [PMID 30561685]; chlordecone [PMID 30561685]; chlorothalonil [PMID 30561685]; clothianidin [PMID 31626844]; decabromodiphenyl ether [PMID 31161897, 34166751]; dexamethasone [PMID 16935842]; dinocap [PMID 30561685]; dorsomorphin [PMID 27188386]; entinostat [PMID 26272509, 27188386]; fipronil [PMID 30561685]; fluazinam [PMID 30561685]; linoleic acid [PMID 30561685]; masoprocol [PMID 30561685]; methylmercury chloride [PMID 28001369]; methyltrioctylammonium chloride [PMID 30561685]; morin [PMID 30561685]; octhilinone [PMID 30561685]; phorbol 13-acetate 12-myristate [PMID 16935842, 18420745]; phthalaldehyde [PMID 30561685]; quinoxyfen [PMID 30561685]; triflumizole [PMID 30561685]; valproic acid [PMID 28001369, 29154799]; vemurafenib [PMID 26825960].
DIO3 is affected by xanthohumol [PMID 30561685]; zoxamide [PMID 30561685].